Equation: alpha-maltose 6'-phosphate + H2O = D-maltose + phosphate
Participants:
- alpha-maltose 6'-phosphate [α-maltose 6'-phosphate(2−)]: CHEBI:57478; formula C12H21O14P, charge -2; SMILES O=P([O-])([O-])OC[C@H]1O[C@H](O[C@H]2[C@H](O)[C@@H](O)[C@@H](O)O[C@@H]2CO)[C@H](O)[C@@H](O)[C@@H]1O
- H2O [water]: CHEBI:15377; formula H2O, charge 0; SMILES O
- D-maltose [maltose]: CHEBI:17306; formula C12H22O11, charge 0; SMILES OC[C@H]1O[C@H](O[C@H]2[C@H](O)[C@@H](O)C(O)O[C@@H]2CO)[C@H](O)[C@@H](O)[C@@H]1O
- phosphate [hydrogenphosphate]: CHEBI:43474; formula HO4P, charge -2; SMILES O=P([O-])([O-])O
Reaction SMILES (left to right): O=P([O-])([O-])OC[C@H]1O[C@H](O[C@H]2[C@H](O)[C@@H](O)[C@@H](O)O[C@@H]2CO)[C@H](O)[C@@H](O)[C@@H]1O.[H]O[H]>>OC[C@H]1O[C@H](O[C@H]2[C@H](O)[C@@H](O)C(O)O[C@@H]2CO)[C@H](O)[C@@H](O)[C@@H]1O.O=P([O-])([O-])O
Status: approved, chemically balanced.

Enzymes curated in Swiss-Prot (1 proteins, 1 organisms):
- Enterococcus faecalis (strain TX4000 / JH2-2): mapP (E6ENP9; experimental; PMID:23490043)

Literature: PMID:23490043

Enzyme classification: EC 3.1.3.90, maltose 6'-phosphate phosphatase
Cross-references: MetaCyc RXN-14475; KEGG R10486
Rhea entry RHEA:36295.
